Reaction: ent-sandaracopimaradien-3beta-ol (MNXM145668) + [Oxidized NADPH---hemoprotein reductase] (MNXM729103) + H2O (WATER) = [Reduced NADPH---hemoprotein reductase] (MNXM728239) + O2 (MNXM735438) + ent-sandaracopimara-8(14),15-diene (MNXM736447)
Not balanced or not checked.
Compounds:
- ent-sandaracopimaradien-3beta-ol (MNXM145668; chebi:78255), C20H32O, charge 0, SMILES C=C[C@@]1(C)C=C2CC[C@@H]3C(C)(C)[C@H](O)CC[C@@]3(C)[C@@H]2CC1
- [Oxidized NADPH---hemoprotein reductase] (MNXM729103; keggC:C03161)
- H2O (WATER; mnx:WATER), H2O, charge 0, SMILES [H]O[H]
- [Reduced NADPH---hemoprotein reductase] (MNXM728239; keggC:C03024)
- O2 (MNXM735438; chebi:15379), O2, charge 0, SMILES O=O
- ent-sandaracopimara-8(14),15-diene (MNXM736447; chebi:50061), C20H32, charge 0, SMILES C=C[C@@]1(C)C=C2CC[C@@H]3C(C)(C)CCC[C@@]3(C)[C@@H]2CC1

The same reaction in each source database:
- KEGG: (+)-Sandaracopimaradiene + [Reduced NADPH---hemoprotein reductase] + Oxygen <=> ent-Sandaracopimaradien-3beta-ol + [Oxidized NADPH---hemoprotein reductase] + H2O

Names: ent-sandaracopimaradiene,NADPH:oxygen oxidoreductase (ent-sandaracopimaradien-3beta-ol forming); ent-sandaracopimaradiene 3-hydroxylase
EC numbers: 1.14.14.70 (ent-sandaracopimaradiene 3-hydroxylase)
Source identifiers: KEGG R11656
MetaNetX MNXR163416
